RCC1L
Organism: Homo sapiens
Identifier: Q96I51
Protein name: RCC1-like G exchanging factor-like protein

Regulation collected from pathway and interaction resources:
- Binding partners, no direction known: NME6 [HINT, IntAct, Lit-BM-17; PMID 27499296, 33961781, 21988832, 27667664]

Intercellular roles and location: intracellular